# (3S)-3-Hydroxyacyl-hydrolipoate
KEGG compound C04031

Properties
Formula: C10H17O4S2R

Cross-references
PubChem: 6735
ChEBI: 210
